3-amino-1-methyl-5H-pyrido(4,3-b)indole
Homo sapiens, Comparative Toxicogenomics Database, MeSH C019133

3-amino-1-methyl-5H-pyrido(4,3-b)indole results in decreased activity of protein:
- SLC22A1, SLC22A2, SLC22A3, SLC47A1, SLC47A2 (PMID 30189235)
- DDC (PMID 2243617)
- MAOA (PMID 3404091)
- SLC22A8 (PMID 28629854)

3-amino-1-methyl-5H-pyrido(4,3-b)indole results in increased expression of mRNA:
- CYP1A1, CYP1A2 (PMID 27644595)

3-amino-1-methyl-5H-pyrido(4,3-b)indole results in increased expression of protein:
- AHR (PMID 27644595)

3-amino-1-methyl-5H-pyrido(4,3-b)indole results in increased expression of protein modified form:
- H2AX (PMID 28160022)

3-amino-1-methyl-5H-pyrido(4,3-b)indole results in increased mutagenesis of gene:
- HPRT1 (PMID 2335011)

Interactions in context:
- MPO protein promotes the reaction [3-amino-1-methyl-5H-pyrido(4,3-b)indole binds to ALB protein] (PMID 6254679)
- CYP1A2 protein affects the metabolism of 3-amino-1-methyl-5H-pyrido(4,3-b)indole (PMID 2655891)
- CYP1A2 protein results in increased metabolism of and results in increased susceptibility to 3-amino-1-methyl-5H-pyrido(4,3-b)indole (PMID 28160022)
- NAT2 protein results in increased metabolism of and results in increased susceptibility to 3-amino-1-methyl-5H-pyrido(4,3-b)indole (PMID 28160022)
- 3-amino-1-methyl-5H-pyrido(4,3-b)indole inhibits the reaction [SLC22A1 protein results in increased import of 4-(4-(dimethylamino)styryl)-1-methylpyridinium iodide] (PMID 30189235)
- 3-amino-1-methyl-5H-pyrido(4,3-b)indole inhibits the reaction [SLC22A1 protein results in increased import of Tetraethylammonium] (PMID 30189235)
- 3-amino-1-methyl-5H-pyrido(4,3-b)indole inhibits the reaction [SLC22A2 protein results in increased import of 4-(4-(dimethylamino)styryl)-1-methylpyridinium iodide] (PMID 30189235)
- 3-amino-1-methyl-5H-pyrido(4,3-b)indole inhibits the reaction [SLC22A2 protein results in increased import of Tetraethylammonium] (PMID 30189235)
- 3-amino-1-methyl-5H-pyrido(4,3-b)indole inhibits the reaction [SLC22A3 protein results in increased import of 4-(4-(dimethylamino)styryl)-1-methylpyridinium iodide] (PMID 30189235)
- 3-amino-1-methyl-5H-pyrido(4,3-b)indole inhibits the reaction [SLC22A8 protein results in increased import of 6-carboxyfluorescein] (PMID 28629854)
- SULT1A1 protein results in increased metabolism of and results in increased susceptibility to 3-amino-1-methyl-5H-pyrido(4,3-b)indole (PMID 28160022)

Effects on cell and tissue processes:
- 3-amino-1-methyl-5H-pyrido(4,3-b)indole results in decreased cell growth, in HEK293 Cells (PMID 30189235)
- 3-amino-1-methyl-5H-pyrido(4,3-b)indole results in decreased cell population proliferation, in Hep G2 Cells (PMID 27644595)
